SynGO synapse annotation of Canx
GO-CAM causal activity model. Organism: Rattus norvegicus.
Rationale: Fig. 2,3: Calnexin colocalized with AMPAR clusters in the neuronal plasma membrane and can be biotinylated as cell surface protein. This indicates that in addition to its localization in the ER Calnexin can occur in synaptic membranes exposed to the cell surface. 29/3/2017 Pim: - AMPARs clusters on the neuronal surface are considered to represent synapses.. Experimental description: Subcellular fractionation of rat brain. p. 174
Gene products: Canx

Annotated activities:
1. activity of Canx [cell fractionation, direct assay, immunodetection assay, qualitative western immunoblotting: PMID 23851254]
   occurs in: postsynaptic membrane (part of glutamatergic synapse (part of forebrain)) [PMID 23851254]